Reaction: S-Adenosyl-L-methionine + 5-Hydroxyconiferyl alcohol <-> S-Adenosyl-L-homocysteine + Sinapyl alcohol (SABIO-RK)
Pathways: Biosynthesis of secondary metabolites; Phenylpropanoid biosynthesis
KEGG Reaction: R06577

Triticum aestivum: caffeate O-methyltransferase (EC 2.1.1.68), OMT2 (Q38J50). Source: Characterization of a caffeic acid 3-O-methyltransferase from wheat and its function in lignin biosynthesis (PMID 17976886).
  - 5-Hydroxyconiferyl alcohol + S-Adenosyl-L-methionine => S-Adenosyl-L-homocysteine + Sinapyl alcohol; rate law Michaelis-Menten; recombinant; 30 °C; Vmax 2.67e-06 ± 2.3e-07 katal g^-1, kcat/Km(5-Hydroxyconiferyl alcohol) 1.086e+06 M^-1 s^-1, Km(5-Hydroxyconiferyl alcohol) 0.0001002 ± 1.12e-05 M